Glycan: GD1b
KEGG glycan G04395
Also called: (Gal)2 (GalNAc)1 (Glc)1 (Neu5Ac1N)2 (Cer)1

Properties:
  Mass: 1270.2 (Cer)
  Composition: (Gal)2 (GalNAc)1 (Glc)1 (Neu5Ac1N)2 (Cer)1

Cross-references:
  CCSD:
  GlyTouCan: G88198QR
  JCGGDB: JCGG-STR026893
